Ercc3 (MGI:MGI:95414)
GO-CAM causal activity model. Organism: Mus musculus.

Annotated activities:
- Ercc3 has ATP hydrolysis activity [PMID 23562818]
- Ercc3 acts causally upstream of or within transcription elongation by RNA polymerase I [PMID 23562818]
- Ercc3 acts causally upstream of or within UV protection [PMID 1747940]
- Ercc3 has promoter-specific chromatin binding [PMID 22323595]